# (S)-limonene,[reduced NADPH---hemoprotein reductase]:oxygen oxidoreductase (7-hydroxylating)
KEGG reaction R02470

[Equation]
(S)-Limonene + [Reduced NADPH---hemoprotein reductase] + Oxygen <=> (-)-Perillyl alcohol + [Oxidized NADPH---hemoprotein reductase] + H2O

[Compounds]
* H2O (C00001, H2O)
* Oxygen (C00007, O2)
* (S)-Limonene (C00521, C10H16)
* (-)-Perillyl alcohol (C02452, C10H16O)
* [Reduced NADPH---hemoprotein reductase] (C03024)
* [Oxidized NADPH---hemoprotein reductase] (C03161)

[Substrate-product pairs]
* NADPH / NADP+ (RC00001)
* (S)-Limonene / (-)-Perillyl alcohol (RC00724)

[Pathways]
* Monoterpenoid biosynthesis (map00902)
* Limonene degradation (map00903)
* Biosynthesis of secondary metabolites (map01110)

[Enzymes]
* (S)-limonene 7-monooxygenase (EC 1.14.14.52)

[Orthologs]
* (S)-limonene 7-monooxygenase (K07382)
* limonene hydroxylase (K14732)

[Cross-references]
* RHEA: 23435
